Curated chemical-gene interactions, Comparative Toxicogenomics Database
Organism: Homo sapiens

Effects on cell and tissue processes:
- [oleyl 2-acetamido-2-deoxy-1-thioglucopyranoside results in decreased cell population proliferation] which results in decreased abundance of the compound, in Lung, Epithelial Cells, Cell Line, Tumor (PMID 21866909)

Compound: G(M2) Ganglioside (MeSH D005678)
